This figure shows the effect of Gigantea on the light phase of photosynthesis pathway
Photoperiod-dependent transcriptional modifications in key metabolic pathways in Coffea arabica. Doâa Djerrab, et al. Tree Physiol. 2021 Feb;41(2):302-316. PMC7874067, F8

This figure shows the effect of Gigantea on the light phase of photosynthesis pathway. Networks have been inferred with a list of genes involved in the light phase of photosynthesis pathways and CaGI gene. (a, b) C. arabica networks have been inferred from rhythmic genes determined by JTK method. We used 12 h/12 h photoperiod data and 8 h/16 h photoperiod data. (c) Arabidopsis network has been inferred from Arabidopsis data of rhythmic genes determined with diurnal () in LDHC condition (light/dark cycles and hot (22 °C)/cold (12 °C) cycles). CaPhot2, CaLHCB5 and CaLHCB4 have not been included in the Arabidopsis network inference because they are not rhythmic in the ‘diurnal mocklerlab database.org’. The gene name written inside a red-filled circle indicates GI gene involved in circadian rhythm; gene names written inside a green-filled circle indicate genes involved in the light phase of photosynthesis. Ca = C. arabica. If two or more gene names are written on a node, it means that their expression profiles are correlated with Pearson correlation coefficient >85%. Bootstrap is specified in the middle of the arrow and lines. Gene names written inside a gray-filled circle indicate genes without interaction in the network. Rhythmic genes have been determined by JTK-DESeq2 method. The phase corresponds to the maximum value of the gene expression profile. If the phase occurs at the same time point in 12 h/12 h photoperiod and in 8 h/16 h photoperiod, rhythmic genes are called ‘rhythmic genes without phase change’. If the phase occurs at different time points in 12 h/12 h photoperiod and in 8 h/16 h photoperiod, rhythmic genes are called ‘rhythmic genes with phase change’.
